Pathway: peptidoglycan biosynthesis
Organism: Yersinia pseudotuberculosis serotype IB (strain PB1/+)

Class: Cell wall biogenesis

Member: D-alanine--D-alanine ligase, gene ddl (YPTS_0717), UniProt B2K4E8, EC 6.3.2.4
  2 D-alanine + ATP = D-alanyl-D-alanine + ADP + phosphate + H(+) [RHEA:11224]
  Cofactors: Mg(2+), Mn(2+)
  Location: Cytoplasm
  Evidence for the pathway: by sequence model
Member: Phospho-N-acetylmuramoyl-pentapeptide-transferase, gene mraY (YPTS_0712), UniProt B2K4E3, EC 2.7.8.13
  UDP-N-acetyl-alpha-D-muramoyl-L-alanyl-gamma-D-glutamyl-meso-2,6-diaminopimeloyl-D-alanyl-D-alanine + di-trans,octa-cis-undecaprenyl phosphate = di-trans,octa-cis-undecaprenyl diphospho-N-acetyl-alpha-D-muramoyl-L-alanyl-D-glutamyl-meso-2,6-diaminopimeloyl-D-alanyl-D-alanine + UMP [RHEA:28386]
  Cofactors: Mg(2+)
  Location: Cell inner membrane; Multi-pass membrane protein
  Function: Catalyzes the initial step of the lipid cycle reactions in the biosynthesis of the cell wall peptidoglycan: transfers peptidoglycan precursor phospho-MurNAc-pentapeptide from UDP-MurNAc-pentapeptide onto the lipid carrier undecaprenyl phosphate, yielding undecaprenyl-pyrophosphoryl-MurNAc-pentapeptide, known as lipid I.
  Evidence for the pathway: by sequence model
Member: Biosynthetic peptidoglycan transglycosylase, gene mtgA (YPTS_3682), UniProt B2K3Y6, EC 2.4.99.28
  [GlcNAc-(1->4)-Mur2Ac(oyl-L-Ala-gamma-D-Glu-L-Lys-D-Ala-D-Ala)](n)-di-trans,octa-cis-undecaprenyl diphosphate + beta-D-GlcNAc-(1->4)-Mur2Ac(oyl-L-Ala-gamma-D-Glu-L-Lys-D-Ala-D-Ala)-di-trans,octa-cis-undecaprenyl diphosphate = [GlcNAc-(1->4)-Mur2Ac(oyl-L-Ala-gamma-D-Glu-L-Lys-D-Ala-D-Ala)](n+1)-di-trans,octa-cis-undecaprenyl diphosphate + di-trans,octa-cis-undecaprenyl diphosphate + H(+) [RHEA:23708]
  Location: Cell inner membrane; Single-pass membrane protein
  Function: Peptidoglycan polymerase that catalyzes glycan chain elongation from lipid-linked precursors.
  Evidence for the pathway: by sequence model
Member: UDP-N-acetylglucosamine 1-carboxyvinyltransferase, gene murA (YPTS_3699), UniProt B2K403, EC 2.5.1.7
  phosphoenolpyruvate + UDP-N-acetyl-alpha-D-glucosamine = UDP-N-acetyl-3-O-(1-carboxyvinyl)-alpha-D-glucosamine + phosphate [RHEA:18681]
  Location: Cytoplasm
  Evidence for the pathway: by sequence model
Member: UDP-N-acetylglucosamine--N-acetylmuramyl-(pentapeptide) pyrophosphoryl-undecaprenol N-acetylglucosamine transferase, gene murG (YPTS_0715), UniProt B2K4E6, EC 2.4.1.227
  di-trans,octa-cis-undecaprenyl diphospho-N-acetyl-alpha-D-muramoyl-L-alanyl-D-glutamyl-meso-2,6-diaminopimeloyl-D-alanyl-D-alanine + UDP-N-acetyl-alpha-D-glucosamine = di-trans,octa-cis-undecaprenyl diphospho-[N-acetyl-alpha-D-glucosaminyl-(1->4)]-N-acetyl-alpha-D-muramoyl-L-alanyl-D-glutamyl-meso-2,6-diaminopimeloyl-D-alanyl-D-alanine + UDP + H(+) [RHEA:31227]
  Location: Cell inner membrane; Peripheral membrane protein; Cytoplasmic side
  Function: Cell wall formation. Catalyzes the transfer of a GlcNAc subunit on undecaprenyl-pyrophosphoryl-MurNAc-pentapeptide (lipid intermediate I) to form undecaprenyl-pyrophosphoryl-MurNAc-(pentapeptide)GlcNAc (lipid intermediate II).
  Evidence for the pathway: by sequence model
Member: Glutamate racemase, gene murI (YPTS_0133), UniProt B2JZF9, EC 5.1.1.3
  L-glutamate = D-glutamate [RHEA:12813]
  Function: Provides the (R)-glutamate required for cell wall biosynthesis.
  Evidence for the pathway: by sequence model
